Nufip1 (MGI:MGI:1351474)
Organism: Mus musculus
Type: Gene Ontology causal activity model

Annotated activities:
- Nufip1 has RNA binding [direct assay: PMID 10556305]
Other statements:
- Nufip1 (located in nucleus) [direct assay: PMID 10556305]